EC 4.2.3.117: (-)-camphene synthase (BRENDA)
Reaction: geranyl diphosphate = (-)-camphene + diphosphate
Class: Lyases > Carbon-oxygen lyases > Acting on phosphates
Synonyms: (-)-alpha-pinene/(-)-camphene synthase, (-)-pinene synthase, ag6, camphene synthase, cyclase II, TPS1
MetaCyc pathways: oleoresin monoterpene volatiles biosynthesis

Protein in Artemisia annua: A0A068L7N8 (cf. EC 4.2.3.116) [Ruan 2016]
Natural substrates and products in Artemisia annua: geranyl diphosphate -> camphene + diphosphate (stereochemistry is not specified in the publication) [Ruan 2016]
Substrates and products in Artemisia annua: GC-MS analysis and identification of products from enzyme catalysis, overview. Enzyme AaTPS5 catalyzes the production of five monoterpenes, of which camphene is the major one which accounts for 52.12% of the total, and (-)-alpha-pinene (30.08%), (-)-beta-pinene (3.89%), tricyclene (2.68%), and beta-myrcene (1.23%) are the less abundant products [Ruan 2016]
Metals and ions in Artemisia annua: Mg2+ (required, Mg2+ is the preferred divalent cation) [Ruan 2016]; Mn2+ (low activity) [Ruan 2016]
KM in Artemisia annua: 0.01974 mM for geranyl diphosphate (pH 7.0, 30°C, recombinant enzyme) [Ruan 2016]
kcat in Artemisia annua: 1.49 s-1 for geranyl diphosphate (pH 7.0, 30°C, recombinant enzyme) [Ruan 2016]
kcat/KM in Artemisia annua: 75.5 mM-1 s-1 for geranyl diphosphate (pH 7.0, 30°C, recombinant enzyme) [Ruan 2016]
Function in Artemisia annua: evolution (the enzyme TPS5 belongs to the TPS superfamily, subclade TPS-b) [Ruan 2016]; analysis of monoterpenes and sesquiterpenes produced by Artemisia annua plants, overview [Ruan 2016]
Expression in Artemisia annua: up-regulated (AaTPS5 is upregulated after mechanical wounding and by treatment with 5 mM salicylic acid, 50 mM methyl jasmonate, or 100 mM gibberellin) [Ruan 2016]
Source tissue in Artemisia annua: inflorescence (low enzyme content) [Ruan 2016]; leaf (transcriptof AaTPS5 is more abundant in young leaves compared to immature leaves, no enzyme in mature leaves) [Ruan 2016]; root (low to moderate enzyme content) [Ruan 2016]; stem (low enzyme content) [Ruan 2016]; trichome (glandular) [Ruan 2016]
Variants in Artemisia annua: the N-terminal signal peptide of AaTPS5 (57 amino acid residues) before RR motif is truncated and recombinantly expressed in Escherichia coli strain BL21(DE3) [Ruan 2016]
pH optimum in Artemisia annua: 7 (assay at) [Ruan 2016]
Temperature optimum in Artemisia annua: 35 °C [Ruan 2016]
Cloning in Artemisia annua: AaTPS5, sequence comparisons and phylogenetic analysis and tree, recombinant expression of His-tagged enzyme, lacking the N-terminal signal peptide, in Escherichia coli strain BL21(DE3) [Ruan 2016]
Purification in Artemisia annua: recombinant His-tagged enzyme without N-terminal signal peptide from Escherichia coli strain BL21(DE3) by nickel affinity chromatography [Ruan 2016]
Names used in Artemisia annua: AaTPS5 [Ruan 2016]; cf. EC 4.2.3.116 [Ruan 2016]

Protein in Salvia officinalis: studied in [Wagschal 1994, Croteau 1988, Pyun 1994, Gambliel 1984]
Substrates and products in Salvia officinalis: geranyl diphosphate -> (-)-camphene + diphosphate (product: 25% (-)-alpha-pinene, 31% (-)-camphene, 24% (-)beta-pinene) [Wagschal 1994]; product distribution varies with deuterium substitution at C4 and C10 of substrate. Kinetic isotope effects strongly indicate multiple bicyclic olefin production through the partitioning of common carbocation intermediates [Wagschal 1994]; (3R)-linalyl diphosphate -> (+)-camphene + diphosphate ((3S)-enantiomer is preferred over (3R)-enantiomer; product: products are (-)-camphene and (-)alpha-pinene) [Croteau 1988]; (3S)-linalyl diphosphate -> (+)-camphene + diphosphate ((3S)-enantiomer is preferred over (3R)-enantiomer; product: products are (+)-camphene and (+)-alpha-pinene) [Croteau 1988]; geranyl diphosphate -> (-)-camphene + diphosphate (product: products are (-)-camphene and (-)alpha-pinene) [Croteau 1988]; neryl diphosphate -> (-)-camphene + diphosphate (product: products are (-)-camphene and (-)-alpha-pinene) [Croteau 1988]; geranyl diphosphate -> (-)-camphene + diphosphate (product: products are (-)-alpha-pinene, (-)-beta-pinene, and (-)-camphene) [Pyun 1994]; enzymes removes the C4-proS-hydrogen of the substrate, the C3 proton of the corresponding pinyl cation, with a stereoselectivity exceeding 78% in the formation of (-)-alpha-pinene [Pyun 1994]; geranyl diphosphate -> (-)-camphene + diphosphate (product: products are (-)-camphene, (-)-alpha-pinene, (-)-beta-pinene, (-)-limonene and myrcene) [Gambliel 1984]; each product exhibits the same absolute configuration at the center derived from C-6 of geranyl diphosphate, i e. the isopropylidene-substituted carbon [Gambliel 1984]
Metals and ions in Salvia officinalis: Mg2+ (or Mn2+, required. Mg2+ is preferred over Mn2+) [Gambliel 1984]; Mn2+ (or Mn2+, required. Mg2+ is preferred over Mn2+, Mn2+ shows 60-70% of the activity with Mg2+) [Gambliel 1984]
Inhibitors (-) in Salvia officinalis: 4-hydroxymercuribenzoate [Gambliel 1984]; diphosphate [Gambliel 1984]; N-ethylmaleimide [Gambliel 1984]
Localisation in Salvia officinalis: soluble [Gambliel 1984]
Source tissue in Salvia officinalis: leaf (immature leaf) [Gambliel 1984]
Molecular weight in Salvia officinalis: 95000 Da (gel filtration) [Gambliel 1984]
pH optimum in Salvia officinalis: 6 [Gambliel 1984]
pI in Salvia officinalis: 4.5 (or below, isoelectric focusing) [Gambliel 1984]
Names used in Salvia officinalis: cyclase II [Croteau 1988, Pyun 1994, Gambliel 1984]

Protein in Abies grandis: ag6 (Q948Z0) [Hyat 2005, Bohlmann 1999]
Substrates and products in Abies grandis: geranyl diphosphate -> (-)-camphene + diphosphate (product: products are 54% (-)-(1S,4R)-camphene, followed by 32% (-)-(1S,5S)-alpha-pinene and 7% (-)-(4S)-limonene) [Bohlmann 1999]
Post-translational modification in Abies grandis: proteolytic modification (sequence contains a putative N-terminal targeting peptide) [Bohlmann 1999]
Variants in Abies grandis: replacement of selected amino acid residues in (-)-pinene synthase with the corresponding residues from (-)-camphene synthase in an effort to identify the amino acids responsible for the catalytic differences. The approach produces an enzyme in which more than half of the product is channeled through an alternative pathway. Several (-)-pinene synthase to (-)-camphene synthase amino acid substitutions are necessary before catalysis is significantly altered [Hyat 2005]
Subunits in Abies grandis: x * 70750, calculated [Bohlmann 1999]
Molecular weight in Abies grandis: 70750 Da (x * 70750, calculated) [Bohlmann 1999]
Crystal structure in Abies grandis: modeling of amino acid sequence onto the crystal structures of tobacco 5-epi-aristolochene synthase and bornyl diphosphate synthase and comparison with (-)-pinene synthase [Hyat 2005]
Cloning in Abies grandis: expression in Escherichia coli [Bohlmann 1999]
Names used in Abies grandis: (-)-pinene synthase [Hyat 2005]; ag6 [Bohlmann 1999]; camphene synthase [Bohlmann 1999]

Protein in Solanum elaeagnifolium: studied in [Tsaballa 2015]
Natural substrates and products in Solanum elaeagnifolium: geranyl diphosphate -> (-)-camphene + diphosphate [Tsaballa 2015]
Substrates and products in Solanum elaeagnifolium: gene cl9841 is an active monoterpene synthase enzyme producing a range of monoterpenes with the most prominent being camphene (52.55%), beta-myrcene (11.01%), and limonene (10.44%) and several minor additional compounds. GC-MS qualitative and semi-quantitative analysis of terpene compounds, overview [Tsaballa 2015]
Function in Solanum elaeagnifolium: evolution (the enzyme shares 78% similarity with Solanum lycopersicum TPS3 protein, a monoterpene (-)-camphene/tricyclene synthase (UniProt ID G1JUH1) and a putative (-)-camphene/tricyclene synthase from Solanum tuberosum, suggesting it to have (-)-camphene synthase activity) [Tsaballa 2015]
Cloning in Solanum elaeagnifolium: gene cl9841, the TPS gene identified, transcript cl9841, is a cluster of 9 sequences but only one is expressed in leaves and flowers. The protein shares 78% similarity with Solanum lycopersicum TPS3 protein, a monoterpene (-)-camphene/tricyclene synthase (UniProt ID G1JUH1) and a putative (-)-camphene/tricyclene synthase from Solanum tuberosum, DNA and amino acid sequence determination and analysis, recombinant coexpression with copalyl diphosphate synthase from Salvia pomifera and Saccharomyces cerevisiae ERG20 mutant F96C producing GGPP in Saccharomyces cerevisiae strain AM 238 [Tsaballa 2015]
Names used in Solanum elaeagnifolium: cl9841 [Tsaballa 2015]

Protein in Pseudotsuga menziesii: TPS1 (Q4QSN3) [Huber 2005]
Substrates and products in Pseudotsuga menziesii: geranyl diphosphate -> (-)-camphene + diphosphate (product: main products (-)-camphene and (-)-alpha-pinene, minor products 3-carene, beta-pinene and limonene) [Huber 2005]
Cloning in Pseudotsuga menziesii: expression in Escherichia coli [Huber 2005]
Names used in Pseudotsuga menziesii: (-)-alpha-pinene/(-)-camphene synthase [Huber 2005]; TPS1 [Huber 2005]

References:
[Wagschal 1994] Wagschal, K.C.; Pyun H.J.; Coates, R.M.; Croteau, R. Monoterpene biosynthesis: Isotope effects associates with bicyclic olefin formation catalyzed by pinene synthases from sage (Salvia officinalis) (1994), Arch. Biochem. Biophys., 308, 477-487.
[Croteau 1988] Croteau, R.; Satterwhite, D.M.; Cane, D.E.; Chang, C.C. Biosynthesis of monoterpenes: Enantioselectivity in the enzymatic cyclization of (+)- and (-)-linalyl pyrophospahte to (+)- and (-) pinene and (+)- and (-)-camphene (1988), J. Biol. Chem., 263, 10063-10071.
[Pyun 1994] Pyun, H.J.; Wagschal, K.C.; Jung, D.; Coates, R.M.; Croteau, R. Stereochemistry of the proton elimination in the formation of (+)- and (-)-alpha-pinene by monoterpene cyclases from sage (Salvia officinalis) (1994), Arch. Biochem. Biophys., 308, 488-496.
[Hyat 2005] Hyat, D.C.; Croteau, R. Mutational analysis of a monoterpene synthase reaction: altered catalysis through directed mutagenesis of (-)-pinene synthase from Abies grandis (2005), Arch. Biochem. Biophys., 439, 222-233.
[Huber 2005] Huber, D.P.; Philippe, R.N.; Godard, K.A.; Sturrock, R.N.; Bohlmann, J. Characterization of four terpene synthase cDNAs from methyl jasmonate-induced Douglas-fir, Pseudotsuga menziesii (2005), Phytochemistry, 66, 1427-1439.
[Bohlmann 1999] Bohlmann, J.; Phillips, M.; Ramachandiran, V.; Katoh, S.; Croteau, R. cDNA cloning, characterization, and functional expression of four new monoterpene synthase members of the Tpsd gene family from grand fir (Abies grandis) (1999), Arch. Biochem. Biophys., 368, 232-243.
[Gambliel 1984] Gambliel, H.; Croteau, R. Pinene cyclases I and II. Two enzymes from sage (Salvia officinalis) which catalyze stereospecific cyclizations of geranyl pyrophosphate to monoterpene olefins of opposite configuration (1984), J. Biol. Chem., 259, 740-748.
[Tsaballa 2015] Tsaballa, A.; Nikolaidis, A.; Trikka, F.; Ignea, C.; Kampranis, S.; Makris, A.; Argiriou, A. Use of the de novo transcriptome analysis of silver-leaf nightshade (Solanum elaeagnifolium) to identify gene expression changes associated with wounding and terpene biosynthesis (2015), BMC Genomics, 16, 504 .
[Ruan 2016] Ruan, J.X.; Li, J.X.; Fang, X.; Wang, L.J.; Hu, W.L.; Chen, X.Y.; Yang, C.Q. Isolation and characterization of three new monoterpene synthases from Artemisia annua (2016), Front. Plant Sci., 7, 638 .